Regulon: RspR regulon
Species: Salmonella typhimurium LT2
Database: RegPrecise 3
Biological process: L-gulonate utilization
Effector: L-gulonate; D-mannonate
Regulator family: GntR/Others
Regulator locus tag: STM1510
Regulog: RspR - Enterobacteriales
Regulator type: Transcription factor
Regulation mode: repressor
Size: 2 genes in 1 operons
Method: comparative genomics reconstruction; positions are relative to the first gene's start codon

Regulated operons:
Operon rspA-rspB
  Site: TATACTTGTATGGTAGTAGC at -69 (score 5.8)
  rspA (STM1505): D-mannonate dehydratase (EC 4.2.1.8), COG4948 family
  rspB (STM1506): L-gulonate dehydrogenase, COG1063 family
